MEK3-MEK6

Organism: Homo sapiens

Regulation
Mitogen-activated protein kinase kinase kinase 1 activates (+) MEK3-MEK6
MEK3-MEK6 activates (+) Mitogen-activated protein kinase 14
TGF-beta-activated kinase 1 and MAP3K7-binding protein 2 activates (+) MEK3-MEK6
TGF-beta activated kinase 1/MAP3K7 binding protein 1 activates (+) MEK3-MEK6

Subunits
Dual specificity mitogen-activated protein kinase kinase 3 (MAP2K3, UniProt P46734), EC 2.7.12.2. Dual specificity kinase. Is activated by cytokines and environmental stress in vivo. Catalyzes the concomitant phosphorylation of a threonine and a tyrosine residue in the MAP kinase p38
Dual specificity mitogen-activated protein kinase kinase 6 (MAP2K6, UniProt P52564), EC 2.7.12.2